GABRP
Organism: Homo sapiens

Complexes listed under this subunit:
GABRP x5 [PDB; PDB:8vv0, PDB:8vsz]